Monodehydroascorbate
KEGG compound C01041
Also called: Monodehydroascorbate radical; Ascorbate radical; Semidehydroascorbic acid

[Properties]
* Formula: C6H7O6
* Exact mass: 175.0243
* Mol weight: 175.12

[Reactions]
* NAD+ + 2 Ascorbate <=> NADH + 2 Monodehydroascorbate + H+ (R00095, EC 1.6.5.4)
* 2 Ascorbate + Acceptor <=> 2 Monodehydroascorbate + Reduced acceptor (R00645, EC 1.14.-.-)
* Dopamine + 2 Ascorbate + Oxygen <=> L-Noradrenaline + 2 Monodehydroascorbate + H2O (R02535, EC 1.14.17.1)
* Ferricytochrome b5 + Ascorbate <=> Monodehydroascorbate + Ferrocytochrome b5 + H+ (R03147)
* 2 Monodehydroascorbate + Acceptor <=> 2 Dehydroascorbate + Reduced acceptor (R03185)
* 2 Monodehydroascorbate <=> Dehydroascorbate + Ascorbate (R03186, EC 1.11.1.11)
* [Peptide]-glycine + 2 Ascorbate + Oxygen <=> [Peptide]-(2S)-2-hydroxyglycine + 2 Monodehydroascorbate + H2O (R03912, EC 1.14.17.3)
* 2 Ascorbate + Hydrogen peroxide <=> 2 Monodehydroascorbate + 2 H2O (R09540, EC 1.11.1.11)
* Ascorbate + Fe3+ <=> Monodehydroascorbate + Fe2+ (R09739, EC 7.2.1.3)

[Pathways]
* Ascorbate and aldarate metabolism (map00053)
* Metabolic pathways (map01100)

[Cross-references]
* PubChem: 4283
